MNXR146676: UDP-N-acetyl-D-galactosamine exchange

Reaction: UDP-N-acetyl-alpha-D-galactosamine [side 1] = UDP-N-acetyl-alpha-D-galactosamine [side 2]
Mass and charge balanced. Transport between compartments.
Compounds:
- UDP-N-acetyl-alpha-D-galactosamine (MNXM1100890; chebi:67138), C17H25N3O17P2, charge -2, SMILES CC(=O)N[C@H]1[C@@H](OP(=O)([O-])OP(=O)([O-])OC[C@H]2O[C@@H](N3C=CC(=O)NC3=O)[C@H](O)[C@@H]2O)O[C@H](CO)[C@H](O)[C@@H]1O

The same reaction in each source database:
- BiGG EX_udpacgal_e (UDP-N-acetyl-D-galactosamine exchange): UDP-N-acetyl-D-galactosamine [model boundary] = UDP-N-acetyl-D-galactosamine [extracellular]
- BiGG UDPACGALtex (UDP-N-acetyl-D-galactosamine transport via diffusion (extracellular to periplasm)): UDP-N-acetyl-D-galactosamine [periplasm] = UDP-N-acetyl-D-galactosamine [extracellular]
- BiGG UDPACGALtl (Udpacgal intracellular transport): UDP-N-acetyl-D-galactosamine [lysosome] = UDP-N-acetyl-D-galactosamine [cytosol]
- ModelSEED rxn09347 (UDP-N-acetyl-D-galactosamine transport via diffusion (extracellular to periplasm); UDP-N-acetyl-D-galactosamine transport via diffusion; UDPACGALtex): UDP-N-acetyl-D-galactosamine [inside] = UDP-N-acetyl-D-galactosamine [outside]
- VMH UDPACGALtl: UDP-N-acetyl-D-galactosamine(2-) [cytosol] => UDP-N-acetyl-D-galactosamine(2-) [lysosome]
